Text mining of the figure suggests these Homo sapiens genes: TH, ZNF2, ZNF582

Caption: a KEGG: Kyoto Encyclopedia of Genes and Genomes pathways: intestinal immune network (allograft rejection, intestinal immune network for IGA production, type 1 diabetes mellitus, systemic lupus erythematous, antigen processing and presentation, graft-versus-host disease, asthma), and cholesterol metabolism (cholesterol metabolism). b Gene Ontology: Cellular Components: side membrane vesicle (lumenal side of membrane, MHC class II protein complex, integral component of lumenal side of endoplasmic reticulum [ER] membrane, clathrin-coated endocytic vesicle membrane, late endosome, ER to Golgi transport vesicle membrane, coated vesicle membrane, lumenal side of ER membrane, MHC protein complex, COPII-coated ER to Golgi transport vesicle, transport vesicle membrane, late endosome membrane), and plasma lipoprotein particle (chylomicron, very low-density lipoprotein [VLDL] particle, triglyceride-rich plasma lipoprotein particle, plasma lipoprotein particle, lipoprotein particle, LDL lipoprotein particle). c Gene Ontology: Molecular Function: peptide antigen binding (peptide binding, peptide antigen binding, MHC class II receptor activity) and lipase inhibitor activity (lipase inhibitor activity). d Gene Ontology: Biological Pathway: lipoprotein particle clearance (phospholipid efflux, VLDL particle clearance, regulation of plasma lipoprotein particle levels, plasma lipoprotein particle clearance, chylomicron remnant clearance, regulation of lipid catabolic process, regulation of VLDL particle clearance, protein-lipid complex assembly, plasma lipoprotein particle organisation, regulation of phospholipid catabolic process, VLDL particle assembly, regulation of lipid localisation, glycolipid catabolic process, triglyceride-rich lipoprotein particle clearance, high density lipoprotein particle remodelling), receptor signalling pathway (T cell receptor signalling pathway, interferon-gamma-mediated signalling pathway, antigen receptor-mediated signalling pathway), membrane adhesion cell (cell-cell adhesion via plasma membrane adhesion molecules, homophilic cell adhesion via plasma membrane adhesion molecules), and negative regulation type (negative regulation of type I interferon production). e Reactome, Wiki pathway and Transcription Factor Binding site: assembly clearance plasma (statin pathway, NR1H2 and NR1H3-mediated signalling, plasma lipoprotein assembly, remodelling, and clearance, plasma lipoprotein clearance, NR1H3 and NR1H2 regulated gene expression linked to cholesterol transport and efflux, VLDL assembly, VLDL clearance, plasma lipoprotein assembly), interferon-gamma signalling (PD-1 signalling, generation of second messenger molecules, interferon-gamma signalling phosphorylation of CD3 and TCR ZETA chains, translocation of ZAP-70 to Immunological synapse), Factor: ZNF2 motif, and ZNF582 motif. Supplementary Data provides additional details about these biological pathways. AD Alzheimer’s disease, GERD gastroesophageal reflux disease.
Paper: A large-scale genome-wide cross-trait analysis reveals shared genetic architecture between Alzheimer’s disease and gastrointestinal tract disorders. Emmanuel O. Adewuyi, et al. Commun Biol. 2022;5:691. PMC9293965, F2
Pathway figure: Clusters of significantly enriched biological pathways for AD and GERD
